Pathway figure: Biosynthetic pathway of steroid hormones in vertebrates
Paper: Only two sex forms but multiple gender variants: How to explain?. Arnold De Loof. Commun Integr Biol. 2018;11(1):e1427399. PMC5824932, Figure 5
Automatic matches of the figure's words to Homo sapiens gene names (unchecked): CYP19A1

Caption: Biosynthetic pathway of steroid hormones in vertebrates. The relevant sex-steroids are in the squares with the red borders. Both males and females produce androgens and estrogens. The difference does no not reside in their types of sex steroids but in their titres in the blood. Females convert more testosterone into estradiol. Hence the testosterone titre is higher in males, while the opposite is true for estradiol. Modified after [].
